Possible Homo sapiens genes, matched automatically to the figure's text: LMO7, LRIG1, ABLIM1, POLD3, LRIG3, NDRG1, RNF7, MLH1, CTNNB1, RPA3, LRPPRC, MSH3, SSBP1, PMS2, EXO1, RPA1, MLH3, PMS1

Caption: Network links between 23 genes in pathway of mismatch repair and three driver genes. Network links between 23 genes in pathway of mismatch repair and driver genes MRPS22, NDRG1, RNF7. Links shown include physical interactions, metabolic and signaling links from the functional coupling network (http://FunCoup.sbc.su.se).
Paper: Integrated molecular portrait of non-small cell lung cancers. Vladimir Lazar, et al. BMC Med Genomics. 2013;6:53-53. PMC4222074, F4
Pathway figure: Network links between 23 genes in pathway of mismatch repair and three driver genes
